Smarcd1 (MGI:MGI:1933623)
GO-CAM causal activity model. Organism: Mus musculus.

Annotated activities:
- Smarcd1 has protein binding; input Chfr [PMID 22285184]
Other statements:
- Smarcd1 (part of SWI/SNF superfamily-type complex (part of head)) [PMID 24335282]
- Smarcd1 (part of SWI/SNF superfamily-type complex (part of heart)) [PMID 24335282]
- Smarcd1 (part of SWI/SNF superfamily-type complex (part of trunk)) [PMID 24335282]